A human disease entry

[Genes]
- (HYPP HOKPP2) SCN4A (sodium voltage-gated channel alpha subunit 4)
- (HOKPP1) CACNA1S (calcium voltage-gated channel subunit alpha1 S)
- (ATS) KCNJ2 (potassium inwardly rectifying channel subfamily J member 2)

[Pathways]
- Calcium signaling pathway (hsa04020)

[Networks]
- Calcium signaling (nt06528)

[Drugs]
- Dichlorphenamide

The disease described above: Periodic paralysis
KEGG disease H00215
Category: Nervous system disease; Musculoskeletal disease

The periodic paralyses are characterized by episodic muscle weakness often related to potassium levels. They include hyperkalaemic periodic paralysis (HyperPP), hypokalaemic periodic paralysis (HypoPP), and Andersen-Tawil syndrome (ATS) caused by mutations in genes encoding for subunits of channel proteins of the skeletal muscle membrane.

[Subgroups]
- Hyperkalemic periodic paralysis (HyperPP)
- Hypokalemic periodic paralysis (HypoPP)
- Andersen-Tawil syndrome (ATS)

[Classification]
- Human diseases in ICD-11 classification > 08 Diseases of the nervous system > Diseases of neuromuscular junction or muscle > Primary disorders of muscles > 8C74  Periodic paralyses or disorders of muscle membrane excitability
- Pathway-based classification of diseases > Signal transduction > nt06528  Calcium signaling

[Cross-references]
- ICD-11: 8C74.1
- MeSH: D020513 D020514 D050030
- OMIM: 170500 170400 170390

[References]
- Sansone V et al. Treatment for periodic paralysis. Cochrane Database Syst Rev CD005045 (2008) doi:10.1002/14651858.CD005045.pub2
- Finsterer J. Primary periodic paralyses. Acta Neurol Scand 117:145-58 (2008) doi:10.1111/j.1600-0404.2007.00963.x
- Venance SL et al. The primary periodic paralyses: diagnosis, pathogenesis and treatment. Brain 129:8-17 (2006) doi:10.1093/brain/awh639
- Raja Rayan DL and Hanna MG. Skeletal muscle channelopathies: nondystrophic myotonias and periodic paralysis. Curr Opin Neurol 23:466-76 (2010) doi:10.1097/WCO.0b013e32833cc97e
- Ptacek LJ et al. Identification of a mutation in the gene causing hyperkalemic periodic paralysis. Cell 67:1021-7 (1991) PMID:1659948 [HYPP]
- Bulman DE et al. A novel sodium channel mutation in a family with hypokalemic periodic paralysis. Neurology 53:1932-6 (1999) PMID:10599760 [HOKPP2]
- Ptacek LJ et al. Dihydropyridine receptor mutations cause hypokalemic periodic paralysis. Cell 77:863-8 (1994) PMID:8004673 [HOKPP1]
- Plaster NM et al. Mutations in Kir2.1 cause the developmental and episodic electrical phenotypes of Andersen's syndrome. Cell 105:511-9 (2001) PMID:11371347 [ATS]
